A human gene variant entry

Variations:
  mutations; OmimVar: 609173

Networks:
  Regulation of kinetochore-microtubule interactions (nt06515)

Diseases:
  Primary microcephaly (H00269)

This variant is KNL1 mutation.
KEGG variant 57082v1, Homo sapiens
Type: Loss of function
Gene: KNL1  outer kinetochore KNL1 complex subunit KNL1 isoform 1

References:
  Saadi A et al. Refining the phenotype associated with CASC5 mutation. Neurogenetics 17:71-8 (2016) PMID:26626498
